Curated chemical-gene interactions, Comparative Toxicogenomics Database
Organism: organism not stated

The compound results in decreased activity of protein:
- ADCY1, ADCY5 (PMID 19922557)

The compound results in increased expression of protein:
- CYP3A4 (PMID 19934718)
- SHBG (PMID 16004674)

The compound results in increased expression of:
- CYP3A4 (PMID 15708356)

Interactions in context:
- the compound inhibits the reaction [Colforsin results in increased activity of ADCY1 protein] (PMID 19922557)
- the compound inhibits the reaction [[SK&F 82958 binds to and results in increased activity of DRD1 protein] which results in increased activity of ADCY1 protein] (PMID 19922557)
- the compound inhibits the reaction [[SK&F 82958 binds to and results in increased activity of DRD1 protein] which results in increased activity of ADCY2 protein] (PMID 19922557)
- the compound inhibits the reaction [[SK&F 82958 binds to and results in increased activity of DRD1 protein] which results in increased activity of ADCY3 protein] (PMID 19922557)
- the compound inhibits the reaction [[SK&F 82958 binds to and results in increased activity of DRD1 protein] which results in increased activity of ADCY4 protein] (PMID 19922557)
- the compound inhibits the reaction [Colforsin results in increased activity of ADCY5 protein] (PMID 19922557)
- the compound inhibits the reaction [[SK&F 82958 binds to and results in increased activity of DRD1 protein] which results in increased activity of ADCY5 protein] (PMID 19922557)
- the compound inhibits the reaction [[SK&F 82958 binds to and results in increased activity of DRD1 protein] which results in increased activity of ADCY6 protein] (PMID 19922557)
- the compound inhibits the reaction [[SK&F 82958 binds to and results in increased activity of DRD1 protein] which results in increased activity of ADCY7 protein] (PMID 19922557)
- the compound inhibits the reaction [[SK&F 82958 binds to and results in increased activity of DRD1 protein] which results in increased activity of ADCY8 protein] (PMID 19922557)
- the compound inhibits the reaction [[SK&F 82958 binds to and results in increased activity of DRD1 protein] which results in increased activity of ADCY9 protein] (PMID 19922557)
- CYP1A2 protein results in increased metabolism of the compound (PMID 10907977)
- CYP2C8 protein results in increased metabolism of the compound (PMID 10907977)
- the compound affects the reaction [CYP3A4 protein results in increased metabolism of Nimodipine] (PMID 16269628)
- [the compound binds to NR1I2 protein] which results in increased expression of CYP3A4 (PMID 15371980)
- CYP3A4 protein affects the metabolism of the compound (PMID 10466905, 11197575, 19281725)
- CYP3A4 protein results in increased metabolism of the compound (PMID 10907977)

Compound: Carbamazepine (MeSH D002220)
